Pathway figure: Effects of hydrostatin-SN10 on the JAK2/STAT3 signaling pathway
Paper: Hydrostatin-SN10 Ameliorates Pancreatitis-Induced Lung Injury by Affecting IL-6-Induced JAK2/STAT3-Associated Inflammation and Oxidative Stress. Xuehua Piao, et al. Oxid Med Cell Longev. 2019;2019:9659757. PMC6885838, F10
Automatic matches of the figure's words to Homo sapiens gene names (unchecked): JAK2, TYK2, STAT3, BCL2

Caption: Schematic diagram of the effects of hydrostatin-SN10 on the JAK2/STAT3 signaling pathway. Hydrostatin-SN10 exerts its anti-inflammation and antioxidant properties via IL-6-induced JAK/STAT3 signaling pathway. IL-6 binds to the IL-6 receptor on the cell membrane. The complex of IL-6 and IL-6R interacts the JAK2 and activates transcription factors of the signal transducers and activators of STAT3 and initiates JAK2/STAT2 signaling. STAT3 is phosphorylated and then forms dimers with other STAT. The activated STAT3 complex will then enter into the nucleus initiating or inhibiting transcription of its regulating genes (including inflammatory cytokines, oxidative stress, and apoptosis factors), resulting in the changes of cell apoptosis.
